N(6)-[(R)-dihydrolipoyl]-5'-AMP + L-lysyl-[lipoyl-carrier protein] = N(6)-[(R)-dihydrolipoyl]-L-lysyl-[lipoyl-carrier protein] + AMP + 2 H(+)
Rhea reaction RHEA:72719

Left side:
- N(6)-[(R)-dihydrolipoyl]-5'-AMP [N6-[(R)-dihydrolipoyl]-AMP(1−)]: CHEBI:192510; formula C18H27N5O8PS2, charge -1; SMILES Nc1ncnc2c1ncn2[C@@H]1O[C@H](COP(=O)([O-])OC(=O)CCCC[C@@H](S)CCS)[C@@H](O)[C@H]1O
- L-lysyl-[lipoyl-carrier protein]: GENERIC:10500; reactive part L-lysine residue (CHEBI:29969)
Right side:
- N(6)-[(R)-dihydrolipoyl]-L-lysyl-[lipoyl-carrier protein]: GENERIC:16355; reactive part N(6)-[(R)-dihydrolipoyl]-L-lysine residue (CHEBI:83100)
- AMP [adenosine 5'-monophosphate(2−)]: CHEBI:456215; formula C10H12N5O7P, charge -2; SMILES Nc1ncnc2c1ncn2[C@@H]1O[C@H](COP(=O)([O-])[O-])[C@@H](O)[C@H]1O
- 2 x H(+) [hydron]: CHEBI:15378; formula H, charge 1; SMILES [H+]
Reaction SMILES (left to right): NC1=NC=NC2=C1N=CN2[C@@H]1O[C@H](COP(=O)([O-])OC(=O)CCCC[C@@H](S)CCS)[C@@H](O)[C@H]1O.*N[C@@H](CCCC[NH3+])C(*)=O>>*N[C@@H](CCCCNC(=O)CCCC[C@@H](S)CCS)C(*)=O.NC1=NC=NC2=C1N=CN2[C@@H]1O[C@H](COP(=O)([O-])[O-])[C@@H](O)[C@H]1O.[H+].[H+]
Status: approved, chemically balanced.
Comment: RHEA:72719 part of RHEA:72679

Enzymes curated in Swiss-Prot (1 proteins, 1 organisms):
- Plasmodium falciparum (isolate 3D7): LipL1, Lipoate--protein ligase 1 (Q8IEG9; experimental; PMID:17244193, PMID:25116855)

Literature: PMID:25116855
